Organism: Homo sapiens
Source: DIANA-TarBase

Experimentally supported targets (241):
PRRX1, DYNC2H1, IST1, CLASP1, NCOA3, LRIG1, NPM1, SLFN5, CAPRIN1, TNFSF15, GTF3C3, ARID3A, SPTAN1, EIF5B, PDS5A, MYLK, JARID2, DNTTIP2, SEC23B, EIF1B, LYPLA1, DOCK11, GTPBP2, NRP1, RTL10,
CARM1, DNAJB5, MDFIC, CSPP1, ATP5F1A, CAMSAP3, GDNF, SLC35A4, GTF2IRD1, PALM2AKAP2, ZNF483, SOD2, PER2, SSR1, RIT1, XYLT2, UBE2W, ABL2, SGPL1, DGKB, SMARCA5, SZRD1, WARS1, RAB2A, DGKD,
ULBP1, TET2, ALDH1A3, CA12, PLA2G4F, MOAP1, MBOAT2, SEC24B, NIPBL, KHNYN, CAMSAP2, PWWP3A, ELF2, CREB3L2, GPRIN1, AFDN, PTPRD, SFT2D1, ZNF792, XPO1, TPR, FNDC3B, EPS15, RTN4, NSUN3,
ZMYND8, PTPN14, STC2, LAMP1, OGT, CHD8, ZDBF2, TPCN2, RIPOR1, ASPHD1, PRKCA, RSPH3, VPS36, AMFR, HEG1, PDGFD, UCHL3, UGCG, STK35, YTHDF3, SACS, SEMA4C, YWHAB, SLFN13, PREPL,
PLAGL2, GPR107, MTR, ZNF106, YWHAG, PCTP, COBL, ALPK3, EMID1, ADD1, SPARC, MACF1, NSL1, SORT1, KMT5C, ECPAS, RASA2, SERPINE1, MKNK2, LACTB, BTN3A3, ATP1B1, NUP133, YTHDF2, GGCX,
AKAP1, COX7A2L, DIAPH1, ANPEP, PCSK7, ZNF714, RAB11A, AMD1, HYCC2, H4C5, NHSL3, SLC25A19, UNC13B, TNPO2, DSTYK, CNOT12, PIKFYVE, GPSM2, RNF213, VPS26C, PEA15, TXNIP, BMPER, EIF6, USP36,
LOXL2, AREL1, PWWP2A, DDX5, RUFY3, SRRM2, VWA5A, SENP1, PPARA, NXPE3, MARCHF7, MORF4L2, TEAD1, TCEAL8, GTF3C5, LSM4, EHD1, LRIF1, RPP14, FBXO28, DICER1, DUSP6, SGO2, PHC2, THBS1,
BIRC6, AEN, FGD4, PPP2R1B, VPS13C, TMEM200A, ZC3H13, NFE2L2, ANKRD42, BTG2, JUN, SFPQ, CDH13, WASF2, ARID2, NRIP1, TUBGCP3, TNFRSF1B, PPP4R3A, MANEA, RAPGEF2, PARP4, NDEL1, RASL10B, SEC23IP,
ATP2A2, USP34, MYL9, MAZ, ARID1A, DLC1, TET3, GFPT1, SH2B1, TSPAN14, AGPS, LMTK3, LEPROT, STX3, RBM39, SEC61A2, PSG7, STRN, STARD7, B4GALT1, PPL, AHNAK, IKZF4, MLEC, SPAG9,
CD59, ARMCX2, PRKAR1A, VPS13A, RPS28, KIDINS220, IL6ST, FNDC4, DSG2, SLF2, CNST, ZBTB14, BAZ2A, VEGFA, CAPZA1, EVC

microRNA: hsa-miR-125a-5p
